Alpha-ribazole biosynthesis in Xanthomonas campestris pv. campestris (strain 8004)

Class: Nucleoside biosynthesis

Sub-pathway: alpha-ribazole from 5,6-dimethylbenzimidazole
Step 1 of 2: Nicotinate-nucleotide--dimethylbenzimidazole phosphoribosyltransferase, gene cobT (XC_1099), UniProt Q4UXQ4, EC 2.4.2.21
  5,6-dimethylbenzimidazole + nicotinate beta-D-ribonucleotide = alpha-ribazole 5'-phosphate + nicotinate + H(+) [RHEA:11196]
  Evidence for the pathway: by sequence model
